RHEA:75899: 1,2-diacyl-sn-glycero-3-phospho-N-acyl-L-serine + H2O = 1-acyl-sn-glycero-3-phospho-N-acyl-L-serine + a fatty acid + H(+)

Left side:
- 1,2-diacyl-sn-glycero-3-phospho-N-acyl-L-serine [1,2-diacyl-sn-glycero-3-phospho-(N-acyl)-serine(2−)]: CHEBI:157757; formula C9H9NO11PR3, charge -2; SMILES [1*]C(=O)OC[C@H](COP(=O)([O-])OC[C@H](NC([3*])=O)C(=O)[O-])OC([2*])=O
- H2O [water]: CHEBI:15377; formula H2O, charge 0; SMILES O
Right side:
- 1-acyl-sn-glycero-3-phospho-N-acyl-L-serine [1-acyl-2-hydroxy-sn-glycero-3-phospho-(N-acyl)-serine(2−)]: CHEBI:157758; formula C8H10NO10PR2, charge -2; SMILES [1*]C(=O)OC[C@@H](O)COP(=O)([O-])OC[C@H](NC([2*])=O)C(=O)[O-]
- a fatty acid [fatty acid anion]: CHEBI:28868; formula CO2R, charge -1; SMILES *C(=O)[O-]
- H(+) [hydron]: CHEBI:15378; formula H, charge 1; SMILES [H+]
Reaction SMILES (left to right): [1*]C(=O)OC[C@H](COP(=O)([O-])OC[C@H](NC([3*])=O)C(=O)[O-])OC([2*])=O.[H]O[H]>>[1*]C(=O)OC[C@@H](O)COP(=O)([O-])OC[C@H](NC([2*])=O)C(=O)[O-].*C(=O)[O-].[H+]
Status: approved, chemically balanced.
General form of 1 reaction(s):
- 1-octadecanoyl-2-(9Z-octadecenoyl)-sn-glycero-3-phospho-(N-hexadecanoyl)-serine + H2O = 1-octadecanoyl-2-hydroxy-sn-glycero-3-phospho-(N-hexadecanoyl)-serine + (9Z)-octadecenoate + H(+) (RHEA:55236)

Literature: PMID:25853435
